Organism: Escherichia coli K-12 MG1655
EC: 7.1.1.-
Location: Cell inner membrane; Multi-pass membrane protein
General function: Involved in NADH dehydrogenase (ubiquinone) activity
Specific function: NDH-1 shuttles electrons from NADH, via FMN and iron- sulfur (Fe-S) centers, to quinones in the respiratory chain. The immediate electron acceptor for the enzyme in this species is believed to be ubiquinone. Couples the redox reaction to proton translocation (for every two electrons transferred, four hydrogen ions are translocated across the cytoplasmic membrane), and thus conserves the redox energy in a proton gradient

Reactions
Ubiquinol-8 + Acceptor <=> Ubiquinone-1 + Reduced acceptor
a menaquinone + 4 Hydrogen ion + NADH => a menaquinol + NAD
4 Hydrogen ion + Menaquinone 8 + NADH => Menaquinol 8 + NAD + 3 Hydrogen ion
NADH + Ubiquinone-1 <=> NAD + Ubiquinol-8

Metabolites
2-Demethylmenaquinol 8; 2-Demethylmenaquinone 8; Hydrogen ion; Hydroquinone; Menaquinol 8; NAD; NADH; Quinone; Ubiquinol-1; Ubiquinol-8; Ubiquinone-1; Ubiquinone-8

Gene Ontology
Function: catalytic activity; NADH dehydrogenase (quinone) activity; NADH dehydrogenase (ubiquinone) activity; NADH dehydrogenase activity; oxidoreductase activity; oxidoreductase activity, acting on NADH or NADPH
Process: ATP synthesis coupled electron transport; cellular metabolic process; electron transport chain; generation of precursor metabolites and energy; metabolic process; oxidation reduction; respiratory electron transport chain

References
PMID 12718520, PMID 9278503, PMID 15919996, PMID 16738553, PMID 7690854, PMID 9205837

Protein: NADH-quinone oxidoreductase subunit N (nuoN, b2276, UniProt P0AFF0); also called NADH dehydrogenase I subunit N, NDH-1 subunit N, NUO14